Organism: Homo sapiens
Source: Surfaceome, subclasses

Members (5):
- SLC44A1, SLC44A2, SLC44A3, SLC44A4, SLC44A5

Category: Other;SLC;SLC44